Transport in Escherichia coli UMN026
Subsystem of iECUMN_1333, a genome-scale metabolic model of Escherichia coli UMN026. It holds 15 reactions and 14 genes.

reaction | equation | compartment | EC | gene rule | PMID
OCDCEAt2pp: Octadecenoate transport via proton symport | H+ [periplasm] + Octadecenoate (n-C18:1) [periplasm] => H+ [cytosol] + Octadecenoate (n-C18:1) [cytosol] | several | - | vacJ | -
GLYBt2pp_copy2: Glycine betaine transport via proton symport (periplasm) | Glycine betaine [periplasm] + H+ [periplasm] <=> Glycine betaine [cytosol] + H+ [cytosol] | several | - | proP | -
TCBt2ex: Tricarballylate transport into periplasm | Tricarballylate [extracellular space] => Tricarballylate [periplasm] | several | - | - | -
HDCAt2pp: Hexadecanoate transport via proton symport | H+ [periplasm] + Hexadecanoate (n-C16:0) [periplasm] => H+ [cytosol] + Hexadecanoate (n-C16:0) [cytosol] | several | - | fadL | -
DXYLUDtex: 1-deoxy-d-xyluose transport | 1-deoxy-D-xylulose [extracellular space] <=> 1-deoxy-D-xylulose [periplasm] | several | - | phoE or ompN or ompC | -
CHITOBpts: Chitobiose transport via PTS | Chitobiose [periplasm] + Phosphoenolpyruvate [cytosol] => Chitobiose-6-phosphate [cytosol] + Pyruvate [cytosol] | several | - | chbA and chbB and chbC and ptsH and ptsI | - Closed in the default model.
RNAMtpp: Nicotinamide riboside transport | N Ribosylnicotinamide [periplasm] => N Ribosylnicotinamide [cytosol] | several | - | pnuC | -
OCDCAt2pp: Octadecanoate transport via proton symport | H+ [periplasm] + Octadecanoate (n-C18:0) [periplasm] => H+ [cytosol] + Octadecanoate (n-C18:0) [cytosol] | several | - | vacJ | -
GULNLtex: L-gulonate transport | L-gulonate [extracellular space] <=> L-gulonate [periplasm] | several | - | phoE or ompN or ompC | -
TTDCAt2pp: Tetradecanoate transport via proton symport | H+ [periplasm] + Tetradecanoate (n-C14:0) [periplasm] => H+ [cytosol] + Tetradecanoate (n-C14:0) [cytosol] | several | - | yfdC | -
DDCAt2pp: Dodecanoate transport via proton symport | Dodecanoate (n-C12:0) [periplasm] + H+ [periplasm] => Dodecanoate (n-C12:0) [cytosol] + H+ [cytosol] | several | - | yfdC | -
LEUt4rpp: L-leucine transport in via sodium symport | L-Leucine [periplasm] + Sodium [periplasm] <=> L-Leucine [cytosol] + Sodium [cytosol] | several | - | brnQ | -
INOSTtpp: Myo-inositol transport | H+ [periplasm] + Myo-Inositol [periplasm] => H+ [cytosol] + Myo-Inositol [cytosol] | several | - | - | -
INSTt2: Inositol transport in via proton symport | H+ [extracellular space] + Myo-Inositol [extracellular space] <=> H+ [cytosol] + Myo-Inositol [cytosol] | several | - | - | -
4HTHRtex: 4-hydroxy-L-threonine transport | 4-Hydroxy-L-threonine [extracellular space] <=> 4-Hydroxy-L-threonine [periplasm] | several | - | phoE or ompN or ompC | -

Genes: vacJ, proP, fadL, phoE, ompN, ompC, chbA, chbB, chbC, ptsH, ptsI, pnuC, yfdC, brnQ